FBLN2
Organism: Homo sapiens
Protein name: Fibulin-2

Receptors in cell-cell communication lists:
- ITGB3 (Integrin beta-3): listed by CellTalkDB, Cellinker (via LIANA), ConnectomeDB2025, EMBRACE (via LIANA), LIANA consensus, LRdb, NicheNet v2, OmniPath ligrecextra, Ramilowski 2015, iTALK; literature supported; PMID 10848816, 7543056
- H3BM21: listed by OmniPath ligrecextra
- ITGA2B (Integrin alpha-IIb): listed by ConnectomeDB2025; PMID 7543056
- ITGAV (Integrin alpha-V): listed by ConnectomeDB2025; PMID 7543056
- VCAN (Versican core protein): listed by Cellinker (via LIANA)